PRKACA (Homo sapiens): relations recorded in Comparative Toxicogenomics Database
This database curates links between chemicals and genes. Its gene-to-gene pairs are inferred by rule, often only because both genes are linked to the same chemical, so the cited papers may not show a direct effect.

PRKACA changes the state of BAD [PMID 10230394, 10558990, 10611223, 10926925, 10949026, 10976111 and 136 more]; NR1H4 [PMID 27743861]; SQSTM1 [PMID 25943029].
PRKACA controls expression of ABCB11 [PMID 27743861]; ABCC2 [PMID 27743861]; NR1H4 [PMID 27743861]; SIRT1 [PMID 24145604, 25943029].
PRKACA has its expression controlled by NOG [PMID 27188386]; TNF [PMID 24145604].
PRKACA has its state changed by PTGER1 [PMID 22188298].
PRKACA is affected by 1,1,1-Trichloro-2-(o-chlorophenyl)-2-(p-chlorophenyl)ethane [PMID 19526567]; Bisphenol B [PMID 34186270]; CGP 52608 [PMID 28238834]; FR900359 [PMID 37730182]; Glyphosate [PMID 31295307]; N(alpha)-methyl-L-tryptophan [PMID 31054353]; N-methyl-4-phenylpyridinium [PMID 12710931]; Nor-9-carboxy-delta9-THC [PMID 30521419]; Resveratrol [PMID 24145604]; Tylophorine [PMID 19284764]; Vanadium [PMID 19000753]; antimycin A [PMID 33512557]; aristolochic acid A [PMID 33212167]; asbestos [PMID 17297452]; belinostat [PMID 26272509, 27188386]; benzo[a]pyrene [PMID 27901495, 30157460]; bisphenol A [PMID 34186270]; bisphenol F [PMID 34186270]; cadmium atom [PMID 35301059]; caffeine [PMID 30825513, 35688186]; cannabidiol [PMID 30096889]; cisplatin [PMID 27392435, 27594783]; cobalt dichloride [PMID 19320972]; colforsin daropate hydrochloride [PMID 19167456, 28601556]; daidzein [PMID 27424125].
PRKACA is affected by daidzein 7-O-beta-D-glucoside [PMID 27424125]; deguelin [PMID 33512557]; dicrotophos [PMID 28302478]; dorsomorphin [PMID 27188386]; doxorubicin [PMID 16404146]; ethyl methanesulfonate [PMID 23649840]; formaldehyde [PMID 23649840]; genistein [PMID 27424125]; genistein 7-O-beta-D-glucoside [PMID 27424125]; glycitein [PMID 27424125]; glycitin [PMID 27424125]; hydrogen peroxide [PMID 18951874]; ivermectin [PMID 32959892]; mercury dibromide [PMID 26272509, 27188386]; ochratoxin A [PMID 29098329]; ozone [PMID 35430440]; panobinostat [PMID 26272509, 27188386]; paracetamol [PMID 25704631]; phenylmercury acetate [PMID 26272509, 27188386]; prostaglandin E2 [PMID 22188298]; pyrimidifen [PMID 33512557]; rotenone [PMID 28374803, 33512557]; sodium arsenite [PMID 12760830, 16014739, 34032870]; sulindac sulfide [PMID 16184548]; sunitinib [PMID 31533062].
PRKACA is affected by tamibarotene [PMID 17229644]; tebufenpyrad [PMID 33512557]; theophylline [PMID 18951874]; urethane [PMID 28818685]; valproic acid [PMID 23179753, 29154799, 32428529].
PRKACA is in a complex with RORA.